Pisd-ps1 (MGI:MGI:3842428)
GO-CAM causal activity model. Organism: Mus musculus.

Annotated activities:
- Pisd-ps1 acts causally upstream of or within response to bacterium [PMID 23012479]